Organism: Homo sapiens

Complexes listed under this subunit:
[this subunit] x3 [PDB; PDB:9bqh, PDB:9c48, PDB:9bqi]

Subunit: P2RX4